ACADM (acyl-CoA dehydrogenase, C-4 to C-12 straight chain)
Signalling relations curated in SPIKE. Organism: Homo sapiens.

- Upstream: HNF4A regulates (effect not stated) ACADM by transcription regulation [Carter 1993, PMID 8314750]